elavl1a (ZFIN:ZDB-GENE-990415-245)
Organism: Danio rerio
Type: Gene Ontology causal activity model

Annotated activities:
- elavl1a acts causally upstream of or within positive regulation of angiogenesis [PMID 23223443]